MNXR116172: proline oxidase

Reaction: (S)-1-pyrroline-5-carboxylate + NAD(P)H = L-proline + NAD(P)
Not balanced or not checked.
Compounds:
- (S)-1-pyrroline-5-carboxylate (MNXM1105060; chebi:17388), C5H6NO2, charge -1, SMILES O=C([O-])[C@@H]1CCC=N1
- NAD(P)H (MNXM162231; metacycM:NADH-P-OR-NOP), C21H26N7O14P2*, charge -2, SMILES [*]O[C@@H]1[C@H](O)[C@@H](COP(=O)([O-])OP(=O)([O-])OC[C@H]2O[C@@H](N3C=CCC(C(N)=O)=C3)[C@H](O)[C@@H]2O)O[C@H]1N1C=NC2=C1N=CN=C2N
- L-proline (MNXM114; chebi:60039), C5H9NO2, charge 0, SMILES O=C([O-])[C@@H]1CCC[NH2+]1
- NAD(P) (MNXM137; metacycM:NAD-P-OR-NOP), C21H25N7O14P2*, charge -1, SMILES [*]O[C@@H]1[C@H](O)[C@@H](COP(=O)([O-])OP(=O)([O-])OC[C@H]2O[C@@H]([N+]3=CC=CC(C(N)=O)=C3)[C@H](O)[C@@H]2O)O[C@H]1N1C=NC2=C(N)N=CN=C21
EC numbers: 1.5.1.2 (pyrroline-5-carboxylate reductase)

The same reaction in each source database:
- MetaCyc PYRROLINECARBREDUCT-RXN: L-proline + NAD(P)+ <= (S)-1-pyrroline-5-carboxylate + NAD(P)H + 2 H+
- ModelSEED rxn20650 (proline oxidase; 1-pyrroline-5-carboxylate reductase; L-proline oxidase; L-proline-NAD(P)+ 5-oxidoreductase; L-proline:NAD(P)+ 5-oxidoreductase; NADPH-L-delta1-pyrroline carboxylic acid reductase; P5CR; PYRROLINECARBREDUCT-RXN.c; Pyrroline-5-carboxylate reductase; pyrroline-5-carboxylate reductase): L-Proline + NAD-P-OR-NOP = 2 H+ + 1-Pyrroline-5-carboxylate + NADH-P-OR-NOP
- ModelSEED rxn28110 (P5CR; 1-pyrroline-5-carboxylate reductase; L-proline oxidase; L-proline-NAD(P)+ 5-oxidoreductase; L-proline:NAD(P)+ 5-oxidoreductase; NADPH-L-delta1-pyrroline carboxylic acid reductase; PYRROLINECARBREDUCT-RXN.d; Pyrroline-5-carboxylate reductase; proline oxidase; pyrroline-5-carboxylate reductase): L-Proline + NAD-P-OR-NOP = 2 H+ + 1-Pyrroline-5-carboxylate + NADH-P-OR-NOP
- ModelSEED rxn28113 (P5CR; 1-pyrroline-5-carboxylate reductase; L-proline oxidase; L-proline-NAD(P)+ 5-oxidoreductase; L-proline:NAD(P)+ 5-oxidoreductase; NADPH-L-delta1-pyrroline carboxylic acid reductase; PYRROLINECARBREDUCT-RXN.m; Pyrroline-5-carboxylate reductase; proline oxidase; pyrroline-5-carboxylate reductase): L-Proline + NAD-P-OR-NOP = 2 H+ + 1-Pyrroline-5-carboxylate + NADH-P-OR-NOP
